Organism: Homo sapiens

Complexes listed under this subunit:
Desmosterol_byDHCR7: [this subunit] [CellChatDB, CellPhoneDB]

Subunit: DHCR7